docosanal (cpd24937) in ModelSEED biochemistry

formula C22H44O, charge 0, mass 324.0; SMILES CCCCCCCCCCCCCCCCCCCCCC=O; InChIKey ULCXRAFXRZTNRO-UHFFFAOYSA-N

MetaCyc CPD-7879

Formed in:
- NADP + 1-docosanol <=> NADPH + H+ + docosanal (rxn36096, EC 1.1.1.71)
- NAD + 1-docosanol <=> NADH + H+ + docosanal (rxn36097, EC 1.1.1.71)
- O2 + 1-docosanol => H2O2 + docosanal (rxn37769)
Consumed in:
- H2O + NADP + docosanal <=> NADPH + 14 H+ + Docosahexaenoic acid (rxn36406, EC 1.2.1.5)
- H2O + NAD + docosanal <=> NADH + 14 H+ + Docosahexaenoic acid (rxn36407, EC 1.2.1.5)
- H2O + NADP + docosanal <=> NADPH + 12 H+ + (2E,4E,6E,8E,10E)-docosapentaenoic acid (rxn36410, EC 1.2.1.5)
- H2O + NAD + docosanal <=> NADH + 12 H+ + (2E,4E,6E,8E,10E)-docosapentaenoic acid (rxn36411, EC 1.2.1.5)
- H2O + NADP + docosanal <=> NADPH + 4 H+ + Erucic acid (rxn36493, EC 1.2.1.5)
- H2O + NAD + docosanal <=> NADH + 4 H+ + Erucic acid (rxn36494, EC 1.2.1.5)
- H2O + NADP + docosanal => NADPH + 2 H+ + Docosanoate (rxn36539, EC 1.2.1.5)
- H2O + NAD + docosanal => NADH + 2 H+ + Docosanoate (rxn36540, EC 1.2.1.5)
- H+ + docosanal <=> CO + heneicosane (rxn37846)